Pathway figure: Phosphorylation of cofilin and actin cytoskeleton rearrangement induced by gliotoxin during A
Paper: Gliotoxin Induces Cofilin Phosphorylation to Promote Actin Cytoskeleton Dynamics and Internalization of Aspergillus fumigatus Into Type II Human Pneumocyte Cells. Changjian Zhang, et al. Front Microbiol. 2019;10:1345. PMC6591310, FIGURE 7
Possible Homo sapiens genes, matched automatically to the figure's text: ACTG2, ACTC1, ACTG1, CDC42, LIMK1, CFL1, RHOA, ROCK1, PRKAR1A, PRKACA, CFL2, DSTN, ACTA2, ACTB, PRKAR2A, ACTA1, PRKACB, ROCK2, PRKAR1B, PRKAR2B, PRKACG

Caption: Model of phosphorylation of cofilin and actin cytoskeleton rearrangement induced by gliotoxin during A. fumigatus internalization into lung epithelial cells. During the interaction between A. fumigatus conidia and lung epithelial cells, gliotoxin, at a rather low concentration, might induce cofilin phosphorylation mainly through Cdc42 signaling, and in addition, through RhoA activation and increases in cAMP and PKA activation, which all lead to LIMK1 activation and phosphorylation of cofilin, which subsequently modulates actin cytoskeleton rearrangement and facilitates the internalization of conidia into host cells. Dashed lines indicate signal pathway interactions hypothesized to occur in A549 cells.
